A compound

Properties:
- Formula: C6H13O9P
- Exact mass: 260.0297
- Mol weight: 260.14

The compound described above: L-Tagatose 6-phosphate
KEGG compound C06312

Cross-references:
- CAS: 136598-66-8
- PubChem: 8548
- ChEBI: 6307
- J-GLOBAL: J2.761.951G
